Pathway figure: Non-genomic estrogen mediated endothelial pathways of vascular relaxation
Paper: Estrogenic Compounds, Estrogen Receptors and Vascular Cell Signaling in the Aging Blood Vessels. Dia A. Smiley, et al. Curr Med Chem. ;16(15):1863-1887. PMC2852629, F7

Caption: Non-genomic estrogen mediated endothelial pathways of vascular relaxation. Estrogen binds to endothelial surface membrane ER and activates phospholipase C (PLC), leading to the generation of inositol 1,4,5- triphosphate (IP3) and DAG. IP3 causes the release of stored Ca2+ from the endoplasmic reticulum, and influx of extracellular Ca2+. Ca2+ forms a complex with calmodulin (CAM), which causes initial activation of eNOS, its dissociation from caveolin-1, and its translocation to intracellular sites. Estrogen also activates phosphatidylinositol 3-kinase (PI3K), which transforms phosphatidylinositol-4,5-bisphosphate (PIP2) into phosphatidylinositol 3,4,5-trisphosphate (PIP3), which activates Akt. ER-mediated activation of Akt or MAPK pathway causes phosphorylation of cytosolic eNOS and its second translocation back to the cell membrane where it undergoes myristoylation and palmitoylation to become fully activated. Fully activated eNOS promotes the transformation of L-arginine to L-citrulline and the production of NO, which diffuses through the endothelial cell and causes VSM relaxation. Estrogen also activates COX to produce prostacyclin (PGI2), and induces the release of EDHF.
